Increased, intracellular chloride (Cl-)
Key event 1322, AOP-Wiki

Level of organisation: Molecular
Upstream events: Decreased, serotonin transporter activity; Activate, GABA-A receptor
Downstream events: Inactive, membrane depolarization

Part of:
- Network of SSRIs (selective serotonin reuptake inhibitors) (AOP 214, as key event)
- Molecular events lead to epilepsy (AOP 215, as key event)